Pathway figure: Microbial Oligosaccharides with Biomedical Applications
Paper: Microbial Oligosaccharides with Biomedical Applications. Jian-Lin Xu, et al. Mar Drugs. 2021 Jun;19(6):350. PMC8234114, F10

Caption: The proposed Avi A biosynthetic pathway (the blue branch is for dichloroisoeverninic acid (moiety A), the orange one is for d-olivose (residues B and C) and 2-deoxy-d-evalose (residue D), the pink branch is for d-fucose (residue E) and methyleurekanate (residue H), while the green one is for d-mannose (residue F) and l-lyxose (residue G); the content in the square bracket represents the published year of genes. The genes in the Avi A biosynthetic gene cluster mentioned above are experimentally defined by proteomic studies.
